Relations of Homo sapiens TAGLN in Comparative Toxicogenomics Database, through Pathway Commons
This database curates links between chemicals and genes. Its gene-to-gene pairs are inferred by rule, often only because both genes are linked to the same chemical, so the cited papers may not show a direct effect.

TAGLN has its expression controlled by FGF2 [PMID 37664457]; NOG [PMID 27188386]; TGFB1 [PMID 18607632, 30165855].
TAGLN has its state changed by ABCC1 [PMID 12018890, 23052202, 26598702]; AGL [PMID 24700805, 24802182]; AHR [PMID 8738555, 24802182]; AQP9 [PMID 15336539, 16968895, 19100828, 23563754, 25953102, 26598702]; CSF3 [PMID 22940758, 26598702]; DEK [PMID 24802182, 28558019]; ESR1 [PMID 24802182, 31520823]; FAM66C [PMID 24802182, 34418280]; FGF21 [PMID 15902306, 24802182]; G3BP1 [PMID 24802182, 35945655]; HNF1B [PMID 24802182, 32623698]; IGF1 [PMID 24802182, 29330302]; INS [PMID 3511099, 7956951, 8725009, 8895337, 9589670, 11162573 and 20 more]; KCND2 [PMID 24802182, 34418280]; LPL [PMID 20628023, 24802182]; MIR23B [PMID 24802182, 34418280]; NAT2 [PMID 24802182]; NR0B2 [PMID 22062806, 24802182]; NR1I2 [PMID 24204015, 24802182, 26616219]; NUPR1 [PMID 16822955, 24802182]; PKM [PMID 22574221, 24802182]; PON2 [PMID 16185677, 24802182]; PPARA [PMID 20404010, 24802182]; PPARG [PMID 24802182, 32623698]; RBP4 [PMID 24802182, 31228551].
TAGLN has its state changed by RETN [PMID 14671216, 24802182]; RNASEL [PMID 24651439, 24802182]; SGK2 [PMID 24204015, 24802182]; SLC2A1 [PMID 17064664, 21265952, 23615963, 24802182, 26598702]; SLC5A1 [PMID 23927891, 24802182]; TNF [PMID 7956951, 20943792, 24802182]; YWHAZ [PMID 24802182, 35945655].
TAGLN is affected by 1-[(4-chlorophenyl)-phenylmethyl]-4-methylpiperazine [PMID 15342952]; 1-naphthyl isothiocyanate [PMID 17175557, 30723492]; 1-nitropyrene [PMID 19041380]; 17alpha-ethynylestradiol [PMID 17555576, 26865667]; 17beta-estradiol [PMID 20823114, 22574217, 30165855]; 2,2',4,4'-Tetrabromodiphenyl ether [PMID 31675489]; 2,4,6-tribromophenol [PMID 31675489]; 2,4-dibromophenyl 2,4,6-tribromophenyl ether [PMID 31675489]; 3,3',5,5'-tetrabromobisphenol A [PMID 31675489]; 5-aza-2'-deoxycytidine [PMID 23300844]; 5-fluorouracil [PMID 15352031]; Arsenic [PMID 18414638]; Arsenic Trioxide [PMID 26598702]; Bisphenol B [PMID 34186270]; CGP 52608 [PMID 28238834]; Citalopram [PMID 17567588]; Citalopram analog [PMID 17567588]; Copper [PMID 20971185]; Didecyldimethylammonium [PMID 32763356]; Gingerenone A [PMID 35326237]; Glucose [PMID 24802182]; Gold [PMID 36057382]; L-ascorbic acid [PMID 18607632]; N(alpha)-methyl-L-tryptophan [PMID 31054353]; Silver [PMID 28959546].
TAGLN is affected by U0126 [PMID 17320366]; Vitamin E [PMID 19244175]; acrolein [PMID 32699268]; aflatoxin B1 [PMID 27153756]; all-trans-retinoic acid [PMID 15498508, 17069765, 17151820]; alpha-pinene [PMID 32699268]; amiodarone [PMID 17175557, 17567588]; amitriptyline [PMID 15342952, 17175557, 17567588]; ampicillin [PMID 21632981]; antimycin A [PMID 33512557]; artenimol; azoxystrobin [PMID 33512557]; benzo[a]pyrene [PMID 20106945, 21632981, 27901495, 28329817]; beta-naphthoflavone [PMID 17175557, 32858204]; bis(2-chloroethyl) sulfide [PMID 33491125]; bis(2-ethylhexyl) phthalate [PMID 31163220]; bisphenol A [PMID 29275510, 29718440, 31675489, 34186270, 37105096, 37567409]; bisphenol F [PMID 34186270]; bucladesine [PMID 20823114]; butan-1-ol [PMID 29432896]; butanal [PMID 26079696]; caffeine [PMID 35688186]; carbamazepine [PMID 25979313]; chlorpromazine [PMID 17175557]; cisplatin [PMID 23300844, 27392435].
TAGLN is affected by clomipramine [PMID 17175557]; clozapine [PMID 15342952, 17175557]; copper(II) sulfate [PMID 19549813]; crocidolite asbestos [PMID 29523930]; cyclosporin A [PMID 20106945, 21632981, 22147139, 25562108]; cytarabine [PMID 21198554]; decabromodiphenyl ether [PMID 31675489]; deguelin [PMID 33512557]; dimethylarsinous acid [PMID 23876855]; dioxygen [PMID 22535156]; dorsomorphin [PMID 27188386]; doxepin [PMID 17567588]; doxorubicin [PMID 15870702, 29385562, 29803840]; entinostat [PMID 26272509, 27188386]; erythromycin A [PMID 17567588]; ethanol [PMID 29432896, 31059573]; flecainide [PMID 17175557]; fluoxetine [PMID 15342952, 17175557, 17567588]; folic acid [PMID 17320366, 25629700, 27293554]; formaldehyde [PMID 27664576]; genistein [PMID 26865667]; haloperidol [PMID 17175557]; hydrogen peroxide [PMID 32949572]; imipramine [PMID 15342952, 17567588]; isobutanol [PMID 29432896].
TAGLN is affected by isotretinoin [PMID 17237267]; ketoconazole [PMID 17175557]; leflunomide [PMID 28988120]; loratadine [PMID 15342952, 17567588]; medroxyprogesterone acetate [PMID 20823114]; methotrexate [PMID 17320366]; methylarsonous acid [PMID 23487506]; methylmercury chloride [PMID 23179753, 26272509, 27188386, 28001369, 34089799]; nickel sulfate [PMID 22714537]; ozone [PMID 32699268]; paracetamol [PMID 17175557, 26690555]; perhexiline [PMID 15342952, 17175557]; phenobarbital [PMID 17175557]; phenylmercury acetate [PMID 26272509, 27188386]; phorbol 13-acetate 12-myristate [PMID 15380616]; picoxystrobin [PMID 33512557]; pioglitazone [PMID 30031879]; progesterone [PMID 18037150]; pyrimidifen [PMID 33512557]; quercetin [PMID 21632981, 23117658]; quinidine [PMID 17567588]; resorcinol [PMID 22623647]; ribonucleotide; rotenone [PMID 33512557]; sertraline [PMID 15342952].
TAGLN is affected by silicon dioxide [PMID 25895662]; sodium arsenite [PMID 12634122, 22714537, 34032870]; sunitinib [PMID 31533062]; tamibarotene [PMID 15498508]; tamoxifen [PMID 15342952, 17175557, 17567588]; tebufenpyrad [PMID 33512557]; tetracycline [PMID 17175557]; tetrathiomolybdate(2-) [PMID 37290678]; thioridazine [PMID 15342952, 17175557]; triadimefon [PMID 26705709]; trichostatin A [PMID 23463510, 24935251, 26272509, 27188386]; triclosan [PMID 30510588]; tris(2-butoxyethyl) phosphate [PMID 29024780]; urethane [PMID 28818685]; valproic acid [PMID 17175557, 23179753, 24935251, 25979313, 27188386, 28001369 and 2 more]; volatile organic compound [PMID 32699268]; vorinostat [PMID 26272509, 27188386]; zimeldine [PMID 15342952, 17175557].
TAGLN is in a complex with RORA.